cyanophenphos
Mus musculus, Comparative Toxicogenomics Database, MeSH C002488

Interactions in context:
- cyanophenphos binds to and results in increased activity of NR1I2 protein (PMID 21115097)
